Ubiquinone biosynthesis in Escherichia coli O8 (strain IAI1)

Class: Cofactor biosynthesis

Member: 4-hydroxybenzoate octaprenyltransferase, gene ubiA (ECIAI1_4270), UniProt B7M7V3, EC 2.5.1.39
  all-trans-octaprenyl diphosphate + 4-hydroxybenzoate = 4-hydroxy-3-(all-trans-octaprenyl)benzoate + diphosphate [RHEA:27782]
  Cofactors: Mg(2+)
  Location: Cell inner membrane; Multi-pass membrane protein
  Evidence for the pathway: by sequence model
Member: Chorismate pyruvate-lyase, gene ubiC (ECIAI1_4269), UniProt B7M7V2, EC 4.1.3.40
  chorismate = 4-hydroxybenzoate + pyruvate [RHEA:16505]
  Location: Cytoplasm
  Function: Removes the pyruvyl group from chorismate, with concomitant aromatization of the ring, to provide 4-hydroxybenzoate (4HB) for the ubiquinone pathway.
  Evidence for the pathway: by sequence model
Member: Ubiquinone/menaquinone biosynthesis C-methyltransferase UbiE, gene ubiE (ECIAI1_4028), UniProt B7M638, EC 2.1.1.163, 2.1.1.201
  a 2-demethylmenaquinol + S-adenosyl-L-methionine = a menaquinol + S-adenosyl-L-homocysteine + H(+) [RHEA:42640]
  a 2-methoxy-6-(all-trans-polyprenyl)benzene-1,4-diol + S-adenosyl-L-methionine = a 5-methoxy-2-methyl-3-(all-trans-polyprenyl)benzene-1,4-diol + S-adenosyl-L-homocysteine + H(+) [RHEA:28286]
  Function: Methyltransferase required for the conversion of demethylmenaquinol (DMKH2) to menaquinol (MKH2) and the conversion of 2-polyprenyl-6-methoxy-1,4-benzoquinol (DDMQH2) to 2-polyprenyl-3-methyl-6-methoxy-1,4-benzoquinol (DMQH2).
  Evidence for the pathway: by sequence model
Member: Ubiquinone biosynthesis O-methyltransferase, gene ubiG (ECIAI1_2310), UniProt B7M5R7, EC 2.1.1.222, 2.1.1.64
  a 3-demethylubiquinol + S-adenosyl-L-methionine = a ubiquinol + S-adenosyl-L-homocysteine + H(+) [RHEA:44380]
  a 3-(all-trans-polyprenyl)benzene-1,2-diol + S-adenosyl-L-methionine = a 2-methoxy-6-(all-trans-polyprenyl)phenol + S-adenosyl-L-homocysteine + H(+) [RHEA:31411]
  Evidence for the pathway: by sequence model
Regulator: Probable protein kinase UbiB, gene ubiB (ECIAI1_4030), UniProt B7M640, EC 2.7.-.-
  Location: Cell inner membrane; Multi-pass membrane protein
  Function: Is probably a protein kinase regulator of UbiI activity which is involved in aerobic coenzyme Q (ubiquinone) biosynthesis.
